isoflavonoid biosynthesis I

Organisms with evidence: Glycine max, Cicer arietinum, Glycyrrhiza glabra, Lotus japonicus, Medicago sativa, Phaseolus vulgaris, Pueraria montana, Trifolium pratense
Source: PlantCyc 17.0

Identifier: PWY-2002
Pathway class: Isoflavonoid Phytoalexin Biosynthesis; Isoflavonoid Biosynthesis
Linked pathways: (2S)-liquiritigenin -> 6,7,4'-trihydroxyisoflavone biosynthesis; (2R,3S)-2,4',7-trihydroxyisoflavanone -> formononetin biosynthesis; daidzein -> daidzein conjugates interconversion; isoliquiritigenin -> flavonoid biosynthesis
Expected taxonomic range: Fabaceae
References: PMID 10375412, 3384815, 10871897, 15377220, 12384577

Summary:
Isoflavonoids comprise a large group of secondary metabolites involved in plant-pathogen and plant-animal chemical warfare. These compounds are also involved in establishing the symbiotic relationship between legumes and rhizobial bacteria. Isoflavonoids are restrictive distributed in the plant kingdom, being mostly biosynthesized in plants of the subfamily Papilionoideae of the Leguminosae. Much of the interest in these secondary metabolites is based upon the finding that isoflavones and related compounds can act as estrogens in humans. Consequently, those compounds have now been termed phytoestrogens. In view of their perceived chemopreventive activities against hormone-dependent cancers, cardiovascular disease, and postmenopausal ailments, isoflavonoids are considered as major targets for metabolic engineering.

Reaction steps:
1. isoliquiritigenin => (2S)-liquiritigenin (EC 5.5.1.6; RXN-3221)
   enzyme: chalcone isomerase [Lotus japonicus], encoded by LjCHI3, LjCHI1, LjCHI2, Lj5g0004759
   enzyme: chalcone isomerase [Glycine max], gene not recorded; inhibited by p-hydroxymercuribenzoate; evidence: PMID 3384815
   enzyme: chalcone isomerase [Phaseolus vulgaris], gene not recorded
   enzyme: chalcone isomerase (CHI-1) [Glycyrrhiza echinata], gene not recorded
   enzyme: chalcone isomerase (CHI-3) [Glycyrrhiza echinata], gene not recorded
   enzyme: chalcone isomerase (CHI-2) [Glycyrrhiza echinata], gene not recorded
2. (2S)-liquiritigenin + a reduced [NADPH-hemoprotein reductase] + dioxygen => (2R,3S)-2,4',7-trihydroxyisoflavanone + an oxidized [NADPH-hemoprotein reductase] + H2O (EC 1.14.14.87; RXN-3283)
   enzyme: isoflavone synthase [Trifolium pratense], encoded by IFS-Tp
   enzyme: liquiritigenin,NADPH:oxygen oxidoreductase [Glycine max], encoded by IFS1
   enzyme: isoflavone synthase [Glycyrrhiza glabra], encoded by CYP Ge-8
3. (2R,3S)-2,4',7-trihydroxyisoflavanone => daidzein + H2O (EC 4.2.1.105; RXN-3284)
   enzyme: 2-hydroxyisoflavanone dehydratase [Glycine max], encoded by HIDH
   enzyme: 2-hydroxyisoflavanone dehydratase [Glycyrrhiza echinata], gene not recorded; inhibited by (R,R)-2,3-butanediol, p-chloromercuriphenylsulfonate
4. daidzein + S-adenosyl-L-methionine => H+ + isoformononetin + S-adenosyl-L-homocysteine (EC 2.1.1.150; RXN-3481)
   enzyme: isoflavone-7-O-methyltransferase [Medicago sativa], encoded by IOMT8; inhibited by S-adenosyl-L-homocysteine (competitive)
   enzyme: daidzein-7-O-methyltransferase [Glycyrrhiza glabra], encoded by D7OMT
5. isoliquiritigenin + S-adenosyl-L-methionine => 2'-O-methylisoliquiritigenin + S-adenosyl-L-homocysteine (EC 2.1.1.154; RXN-3501)
   enzyme: isoliquiritigenin-2'-O-methyltransferase [Medicago sativa], encoded by CHMT_MEDSA; inhibited by S-adenosyl-L-homocysteine (competitive), 2'-O-methylisoliquiritigenin (noncompetitive)

Genes (11): LjCHI3, LjCHI1, LjCHI2, Lj5g0004759, IFS-Tp, IFS1, CYP Ge-8, HIDH, IOMT8, D7OMT, CHMT_MEDSA
